Organism: Histophilus somni (strain 129Pt) (Haemophilus somnus)

Regulator: Arginine repressor, gene argR (HS_1056), UniProt Q0I490
  Location: Cytoplasm
  Function: Regulates arginine biosynthesis genes.

Sub-pathway: L-arginine from L-ornithine and carbamoyl phosphate
Step 2 of 3: Argininosuccinate synthase, gene argG (HS_1362), UniProt Q0I4M1, EC 6.3.4.5
  L-citrulline + L-aspartate + ATP = 2-(N(omega)-L-arginino)succinate + AMP + diphosphate + H(+) [RHEA:10932]
  Location: Cytoplasm
  Evidence for the pathway: by sequence model
Step 3 of 3: Argininosuccinate lyase, gene argH (HS_0692), UniProt Q0I2U1, EC 4.3.2.1
  2-(N(omega)-L-arginino)succinate = fumarate + L-arginine [RHEA:24020]
  Location: Cytoplasm
  Evidence for the pathway: by sequence model

Pathway: L-arginine biosynthesis (amino-acid biosynthesis) in Histophilus somni (strain 129Pt) (Haemophilus somnus).
